Ubiquinone biosynthesis in Candida albicans (Yeast)

Class: Cofactor biosynthesis

Member: Ubiquinone biosynthesis O-methyltransferase, mitochondrial, gene COQ3, UniProt O93995, EC 2.1.1.64, 2.1.1.-, 2.1.1.114
  a 3,4-dihydroxy-5-(all-trans-polyprenyl)benzoate + S-adenosyl-L-methionine = a 4-hydroxy-3-methoxy-5-(all-trans-polyprenyl)benzoate + S-adenosyl-L-homocysteine + H(+) [RHEA:44452]
  a 3-demethylubiquinone + S-adenosyl-L-methionine = a ubiquinone + S-adenosyl-L-homocysteine [RHEA:81215]
  a 3-demethylubiquinol + S-adenosyl-L-methionine = a ubiquinol + S-adenosyl-L-homocysteine + H(+) [RHEA:44380]
  Cofactors: Mg(2+)
  Location: Mitochondrion inner membrane; Peripheral membrane protein; Matrix side
  Function: O-methyltransferase required for two non-consecutive steps during ubiquinone biosynthesis. Catalyzes the 2 O-methylation of 3,4-dihydroxy-5-(all-trans-polyprenyl)benzoic acid into 4-hydroxy-3-methoxy-5-(all-trans-polyprenyl)benzoic acid. Also catalyzes the last step of ubiquinone biosynthesis by mediating methylation of 3-demethylubiquinone into ubiquinone. Also able to mediate the methylation of 3-demethylubiquinol into ubiquinol.
  Evidence for the pathway: by sequence model
